MNXR136228: isoheptadecanoyl-phosphatidylserine decarboxylase

Reaction: Diisoheptadecanoylphosphatidylserine = CO2 + Diisoheptadecanoylphosphatidylethanolamine
Not balanced or not checked.
EC numbers: 4.1.1.65 (phosphatidylserine decarboxylase)

The same reaction in each source database:
- ModelSEED rxn10232 (isoheptadecanoyl-phosphatidylserine decarboxylase): 2 H+ + Diisoheptadecanoylphosphatidylserine = CO2 + Diisoheptadecanoylphosphatidylethanolamine
